Pathway figure: Epidermal growth factor receptor pathway and mechanism of action of osimertinib
Paper: Osimertinib as an emerging therapeutic modality in nonsmall cell lung cancer: Opportunities and challenges in Indian scenario. Sayanta Thakur, et al. Lung India. 2020 Jan-Feb;37(1):77-78. PMC6961090, F1
Candidate Homo sapiens genes, from OCR of the figure and alias matching: TGFA, EGF, JAK1, JAK2, STAT3, MTOR
